PI4KA (phosphatidylinositol 4-kinase, catalytic, alpha)
Signalling relations curated in SPIKE. Organism: Homo sapiens.

- Interacts with: STRN4 (IP) [PMID 16169070]; MTNR1B (Y2H) [PMID 17145710]; RNF216 (Y2H) [PMID 16169070]